NAD+ + (S)-3-Hydroxy-butanoyl-CoA = NADH + Acetoacetyl-CoA ( Tryptophan degradation )
Source: INOH, through Pathway Commons. Organism: Homo sapiens.
Genes (4): EHHADH, HADH, HADHA, HSD17B10
Small molecules (2): (S)-3-hydroxybutanoyl-CoA; acetoacetyl-CoA
The pairs below are inferred automatically from reactions and complexes. Any citations are for those, not for the pair itself. Where INOH names a whole class, such as kinases, every member is listed, tested or not.

Network:
acetoacetyl-CoA is consumed under control of EHHADH, HADH, HADHA, HSD17B10.
(S)-3-hydroxybutanoyl-CoA is consumed under control of EHHADH, HADHA, HSD17B10; HADH [PMID 8687463, 10231530].
acetoacetyl-CoA is used to produce (S)-3-hydroxybutanoyl-CoA.
(S)-3-hydroxybutanoyl-CoA is used to produce acetoacetyl-CoA.
Each of EHHADH, HADH, HADHA, HSD17B10 controls production of (S)-3-hydroxybutanoyl-CoA, acetoacetyl-CoA.